Organism: Homo sapiens

Regulation collected from pathway and interaction resources:
- MYC (Myc proto-oncogene protein) activates [this gene product] [SPIKE; PMID 17093053]
- Signalling regulators without a cited paper, each activates [this gene product]: MARK3 [Wang]
- AR (Androgen receptor) regulates transcription of [this gene product] [HTRIdb; PMID 20610535]
- E2F4 (Transcription factor E2F4) regulates transcription of [this gene product] [HTRIdb; PMID 17531812]
- Binding partners, no direction known: DNM1L [HINT, IntAct; PMID 21701560, 29464060, 30629163]; MAGEA1 [HPRD, HuRI, IntAct, SPIKE; PMID 16189514, 25416956, 32296183, 17145710]; [this gene product] [HINT, Lit-BM-17; PMID 21701560, 24515348]; [this gene product] [HINT, Lit-BM-17; PMID 21701560, 24515348]; YWHAG [DOMINO, HINT, HPRD, SPIKE; PMID 15324660, 36931259]

Intercellular roles and location: intracellular, transmembrane

Target: MIEF1
Identifier: Q9NQG6
Protein name: Mitochondrial dynamics protein MIEF1